MNXR183348: glycyrrhetaldehyde,NADPH:oxygen oxidoreductase (30-hydroxylating)

Reaction: glycyrrhetinate (MNXM1365666) + NADP(+) (MNXM5) + H2O (WATER) = O2 (MNXM735438) + NADPH (MNXM738702) + glycyrrhetaldehyde (MNXM741708)
Mass and charge balanced.
Compounds:
- glycyrrhetinate (MNXM1365666; chebi:17573), C30H45O4, charge -1, SMILES CC1(C)[C@@H](O)CC[C@]2(C)[C@H]3C(=O)C=C4[C@@H]5C[C@@](C)(C(=O)[O-])CC[C@]5(C)CC[C@@]4(C)[C@]3(C)CC[C@@H]12
- NADP(+) (MNXM5; chebi:58349), C21H25N7O17P3, charge -3, SMILES NC(=O)C1=CC=C[N+]([C@@H]2O[C@H](COP(=O)([O-])OP(=O)([O-])OC[C@H]3O[C@@H](N4C=NC5=C4N=CN=C5N)[C@H](OP(=O)([O-])[O-])[C@@H]3O)[C@@H](O)[C@H]2O)=C1
- H2O (WATER; mnx:WATER), H2O, charge 0, SMILES [H]O[H]
- O2 (MNXM735438; chebi:15379), O2, charge 0, SMILES O=O
- NADPH (MNXM738702; chebi:57783), C21H26N7O17P3, charge -4, SMILES NC(=O)C1=CN([C@@H]2O[C@H](COP(=O)([O-])OP(=O)([O-])OC[C@H]3O[C@@H](N4C=NC5=C4N=CN=C5N)[C@H](OP(=O)([O-])[O-])[C@@H]3O)[C@@H](O)[C@H]2O)C=CC1
- glycyrrhetaldehyde (MNXM741708; chebi:71577), C30H46O3, charge 0, SMILES CC1(C)[C@@H](O)CC[C@]2(C)[C@H]3C(=O)C=C4[C@@H]5C[C@@](C)(C=O)CC[C@]5(C)CC[C@@]4(C)[C@]3(C)CC[C@@H]12

The same reaction in each source database:
- ModelSEED rxn40149 (glycyrrhetaldehyde,NADPH:oxygen oxidoreductase (30-hydroxylating)): NADPH + O2 + Glycyrrhetaldehyde = H2O + NADP + Enoxolone
